MNXR96171: UDP-GlcNAc:betaGal beta-1,3-N-acetylglucosaminyltransferase 1

Reaction: UDP (MNXM1102128) + NLc7Cer (MNXM12472) = UDP-N-acetyl-alpha-D-glucosamine (MNXM1104529) + I-antigen (MNXM5179)
Not balanced or not checked.
Compounds:
- UDP (MNXM1102128; chebi:58223), C9H11N2O12P2, charge -3, SMILES O=C1C=CN([C@@H]2O[C@H](COP(=O)([O-])OP(=O)([O-])[O-])[C@@H](O)[C@H]2O)C(=O)N1
- NLc7Cer (MNXM12472; biggM:acglc13galacglcgal14acglcgalgluside_hs)
- UDP-N-acetyl-alpha-D-glucosamine (MNXM1104529; chebi:57705), C17H25N3O17P2, charge -2, SMILES CC(=O)N[C@H]1[C@@H](OP(=O)([O-])OP(=O)([O-])OC[C@H]2O[C@@H](N3C=CC(=O)NC3=O)[C@H](O)[C@@H]2O)O[C@H](CO)[C@@H](O)[C@@H]1O
- I-antigen (MNXM5179; biggM:galacglcgal14acglcgalgluside_hs), C73H125N4O43*, charge 0, SMILES [*]C(=O)N[C@@H](CO[C@@H]1O[C@H](CO)[C@@H](O[C@@H]2O[C@H](CO)[C@H](O)[C@H](O[C@@H]3O[C@H](CO)[C@@H](O[C@@H]4O[C@H](CO[C@@H]5O[C@H](CO)[C@@H](O[C@@H]6O[C@H](CO)[C@H](O)[C@H](O)[C@H]6O)[C@H](O)[C@H]5NC(C)=O)[C@H](O)[C@H](O[C@@H]5O[C@H](CO)[C@@H](O[C@@H]6O[C@H](CO)[C@H](O)[C@H](O)[C@H]6O)[C@H](O)[C@H]5NC(C)=O)[C@H]4O)[C@H](O)[C@H]3NC(C)=O)[C@H]2O)[C@H](O)[C@H]1O)[C@H](O)/C=C/CCCCCCCCCCCCC

The same reaction in each source database:
- BiGG B3GNT12g (UDP-GlcNAc:betaGal beta-1,3-N-acetylglucosaminyltransferase 1): H+ + NLc7Cer + UDP C9H11N2O12P2 = I-antigen + UDP-N-acetyl-D-glucosamine
